Pathway figure: BR-signaling pathways in rice and Arabidopsis
Paper: Brassinosteroid-mediated regulation of agronomic traits in rice. Cui Zhang, et al. Plant Cell Rep. 2014;33(5):683-696. PMC3988522, F1
Automatic matches of the figure's words to Homo sapiens gene names (unchecked): BAK1, BIN2

Caption: BR-signaling pathways in rice and Arabidopsis. The left panel shows the BR signal transduction pathway in Arabidopsis. BR directly interacts with BRI1 and BAK1 to form the BRI1–BR–BAK1 complex. Sequential transphosphorylation between BRI1 and BAK1 activates BRI1, which then phosphorylates BSKs/CDG1. The active BSKs/CDG1 phosphorylates BSU1, which dephosphorylates and inactivates BIN2. BZR1 and BES1/BZR2 are dephosphorylated by PP2A and move into the nucleus to induce expression of PRE1, but repress IBH1 expression. PRE1, IBH1 and HBI1 form an antagonistic cascade to regulate plant growth. SBI1 (SUPPRESSOR OF BRI1) is involved in the deactivation of BRI1 through methylation of PP2A. The right panel shows the BR-signaling pathway in rice. BR binding to OsBRI1 promotes association with OsBAK1, and inactivates OsBIN2 via an unknown mechanism. OsBIN2 phosphorylates OsBZR1, LIC and DLT, and inhibits their activity. OsBZR1 induces the expression of ILI1, but represses the expression of IBH1, LIC and DLT; whereas LIC represses the expression of OsBZR1. The heterotrimeric G-protein α subunit known as D1/RGA1 in rice is involved in another BR-signaling pathway in which D1/RGA1 and TUD1 act together to mediate BR signaling. Red indicates the components play positive roles in BR signaling, whereas green denotes the components that play negative roles
